maysin biosynthesis

Source: MetaCyc pathway diagram

Identifier: PWY-5793

Processes:
1. UDP-α-D-glucose + luteolin => isoorientin + H+ + UDP
   catalysed by: luteolin C-glucosyltransferase
2. isoorientin + an L-rhamonsylated rhamnosyl acceptor => a non rhamnosylated rhamnosyl acceptor + rhamnosylisoorientin
   catalysed by: 1,2-rhamnosyltransferase
3. rhamnosylisoorientin => maysin
